The Fatty Acid-mediated Proton Transport (FA-PT) Family (TC 2.B.35)
============================================================

Transporter Classification Database family. Class 2: Electrochemical Potential-driven Transporters; subclass 2.B: Nonribosomally synthesized porters.

The Fatty Acid-mediated Proton Transport (FA-PT) Family

Fatty acids transfer protons across lipid layers faster than unassisted proton diffusion (Hamilton 2007). The length of the fatty acid plays a role in determining the transmembrane properties of fatty acids (Pohl et al. 2004). The length-dependent diffusion rates across lipid membranes are thought to relate to the effective van der Waals interactions between the alkyl chains of the fatty acids and the phospholipids (Milger et al. 2006). Biophysical properties of long chain fatty acids (LCFA) in membranes allow fast free diffusion by a “flip-flop” mechanism in the phospholipid bilayer (Hamilton 2007).

“Flip-flop” i.e., the complete movement of the FA across the bilayer with reorientation of the headgroup to the interface) via the uncharged form without catalysis by a protein has been demonstrated. The presence of this form in the membrane achieves a high flux down the concentration gradient across the membrane without movement of the charged form. LCFA might be able to move back and forth across the bilayer (“flip-flop” i.e., the complete movement of the FA across the bilayer with reorientation of the headgroup to the interface) via the uncharged form without catalysis by a protein. The presence of this form in the membrane would achieve a high flux down the concentration gradient across the membrane without movement of the charged form. Un-ionized LCFA has a low energy barrier for translocation compared to the ionized form.This gives rise to transmembrane proton transport (Hamilton 2007).

Conclusions of several studies suggest that (i) FAs can permeate a plasma membrane by diffusion; (ii) membrane transport is mainly a biophysical process that occurs in the presence or absence of metabolism; (iii) all types of FAs are accessible to the interior of the cell, and (iv) FAs can exit a cell rapidly. With increasing chain length, the permeability increases according to the increasing Kp and reaches a maximum for LCFA with chain lengths of 18 carbons or longer. For fast flip-flop (e.g. kflip=15 s−1), the apparent permeability for palmitic acid is very high (Papp=1.61 cm/s) (Hamilton 2007).

The generalized carrier-type diffusion-mediated transport of protonated fatty acids is:

protonated fatty acid (out) → fatty anion + H+ (in)